Organism: Escherichia coli K-12 MG1655
General function: transcription, DNA-templated

Gene Ontology
Function: DNA binding; sequence-specific DNA binding transcription factor activity; transcription, DNA-templated

Protein: Uncharacterized HTH-type transcriptional regulator YhaJ (yhaJ, b3105, UniProt P67660)